MDM2 (Mdm2 p53 binding protein homolog (mouse))
Signalling relations curated in SPIKE. Organism: Homo sapiens.

Member of: p53*/MDM2 (complex); ARF-MDM2 (complex)
Upstream: USP7 activates (+) MDM2 by deubiqitination [Meulmeester 2005, PMID 15916963]
Upstream: ATM activates (+) MDM2 by phosphorylation. At the beginning of this reaction, 1 molecule of 'Mdm2' is present. At the end of this reaction, 1 molecule of 'phospho-MDM2' is present.

This reaction takes place in the 'nucleoplasm' and  is mediated by the 'kinase activity' of 'phospho-ATM (Ser 1981)'.
Generated from Reactome catalysis kinase_activity_of_phospho_ATM__Ser_1981___nucleoplasm_ and reaction Phosphorylation of MDM2 at serine-395 by ATM kinase(Phosphorylation_of_MDM2_at_serine_395_by_ATM_kinase) [Maya 2001, PMID 11331603] [Khosravi R 1999, PMID 10611322]
Upstream: DDX17 activates (+) MDM2 by transcription regulation [Shin 2007, PMID 17226766]
Upstream: GSK3B activates (+) MDM2 by phosphorylation [Boehme 2008, PMID 18505846]
Upstream: COPS5 activates (+) MDM2 by physical interaction [Wei 2008, PMID 18926707]
Upstream: PPM1D activates (+) MDM2 by dephosphorylation [Lu 2007, PMID 17936559] [Yamaguchi 2007, PMID 17939684]
Upstream: TWIST1 regulates (effect not stated) MDM2 by transcription regulation [Stasinopoulos 2005, PMID 15545268]
Upstream: UIMC1 activates (+) the regulation of TP53 by MDM2 by mrna stability, acting on MDM2 [Yan 2009, PMID 19433585]
Upstream: TRIM28 activates (+) the regulation of TP53 by MDM2 by mrna stability, acting on MDM2 [Wang 2005, PMID 16107876]
Upstream: CHEK2 inhibits (-) MDM2 by phosphorylation [Hirao A 2000, PMID 10710310]
Upstream: ATM inhibits (-) the regulation of TP53 by MDM2 by phosphorylation, acting on MDM2. Phosphorylation on Mdm2-Ser395
Upstream: TP53 activates (+) MDM2 by transcription regulation [Wu 1997, PMID 9260156] [Harris 2005, PMID 15838523] [Hunziker 2010, PMID 20624280] [Kaku 2001, PMID 11328884]
Upstream: ABL1 inhibits (-) MDM2 by phosphorylation [Colicelli 2010, PMID 20841568] [Dias 2006, PMID 16702947]
Upstream: ELAVL1 activates (+) MDM2 by mrna stability [Ghosh 2009, PMID 19884656]
Upstream: RPL11 inhibits (-) MDM2 by physical interaction [Lempiainen 2009, PMID 19796927]
Upstream: ERBB4 inhibits (-) MDM2 by phosphorylation [Arasada 2005, PMID 15985438]
Upstream: AKT1 activates (+) MDM2 by phosphorylation [Feng 2004, PMID 15169778]
Upstream: HNRNPK activates (+) MDM2 by transcription regulation [Moumen 2005, PMID 16360036]
Upstream: ATM inhibits (-) MDM2 by phosphorylation [Khosravi R 1999, PMID 10611322] [Cheng 2009, PMID 19816404]
Upstream: RPS6KA2 inhibits (-) MDM2 by phosphorylation [Jackson 2006, PMID 16621805]
Upstream: RPS6KB1 inhibits (-) MDM2 by physical interaction [Lai 2010, PMID 20657550]
Upstream: TP63 activates (+) MDM2 by transcription regulation [Galli 2010, PMID 20571051]
Upstream: CDKN2A inhibits (-) MDM2 by physical interaction. ARF is a protein product of the cdkn2a locus: its ability to bind mdm2 resulted in control of tp53 [Cory S 2002, PMID 12209154] [Sherr 2006, PMID 16915296]
Upstream: MIR605 inhibits (-) MDM2 by mrna stability [Xiao 2011, PMID 21217645]
Downstream: MDM2 inhibits (-) RRM2B by ubiquitination [Chang 2008, PMID 19015526]
Downstream: MDM2 inhibits (-) PPP2R2D by ubiquitination [Shouse 2011, PMID 21460856]
Downstream: MDM2 inhibits (-) PPP2R2C by ubiquitination [Shouse 2011, PMID 21460856]
Downstream: MDM2 inhibits (-) JMY by ubiquitination [Shmueli 2007, PMID 17386256]
Downstream: MDM2 inhibits (-) RB1. Extracted automatically from Kegg XML filespath:hsa04110
Downstream: MDM2 inhibits (-) KAT5 by physical interaction. Mediation of its degradation by the proteosome [Squatrito 2006, PMID 16904321]
Downstream: MDM2 inhibits (-) AR by ubiquitination [Lin 2002, PMID 12145204]
Downstream: MDM2 regulates (effect not stated) APEX1 by ubiquitination [Busso 2010, PMID 20711647]
Downstream: MDM2 inhibits (-) MDM4 by ubiquitination [Kawai 2003, PMID 12963717]
Downstream: MDM2 inhibits (-) TP53 by physical interaction [Zhang 2009, PMID 19579266] [Poyurovsky 2010, PMID 20639885] [Maya 2001, PMID 11331603]
Downstream: MDM2 inhibits (-) HNRNPK by ubiquitination [Moumen 2005, PMID 16360036]
Downstream: MDM2 inhibits (-) TP63 by physical interaction [Galli 2010, PMID 20571051]
Interacts with: CSNK1A1 [PMID 19759023]; AKT1 [PMID 15527798]; CHEK2 (IP) [PMID 15862297]; PLK1 (IP) [PMID 19833129]; PIM1 [PMID 19166854]; PML (IP) [PMID 12915590, 16713569]; HIPK2 (IP) [PMID 16212962]; PIM3 [PMID 19166854]; PIM2 [PMID 19166854]; RASSF1 (IP) [PMID 18566590]; RPL11 (IP) [PMID 17110929]; RPL5 (IP) [PMID 17110929]; MED1 (IP) [PMID 15848166]; RB1 [PMID 16374512]; FOXO4 [PMID 18665269]; ALK (Y2H) [PMID 17145710]; AR [PMID 12145204]; MDM4 (Y2H) [PMID 15604276, 17145710]; MDM2 (IP) [PMID 17159902]; MDM2 (IP) [PMID 17159902]; TAF1 (IP) [PMID 16713569]; TBP (IP) [PMID 16713569]; TP53 (IP) [PMID 10196247, 16713569]; RPL23 (IP) [PMID 17110929]; EP300 (IP) [PMID 16713569]
Interacts with: FKBP3 (IP) [PMID 19166840]; DAXX (Y2H) [PMID 17145710, 18566590]; ESR1 (IP) [PMID 16713569]; PSME3 (IP) [PMID 18309296]; GRK2 (IP) [PMID 17006543]; USP2 [PMID 17290220]; ARRB2 (Y2H) [PMID 11588219]; SLURP1 [PMID 12915590]; CDKN2A [PMID 9653180, 10822382, 19166854]; BHLHE40 (IP) [PMID 17347673]; NR3C1 (IP) [PMID 16713569]; JMY (IP) [PMID 17170761]; RYBP (IP) [PMID 19098711]; USP7 (Y2H) [PMID 17145710]; FOXO3 [PMID 10102273]; UBC [PMID 17290220]